BioModels MODEL1006230045: Schlosser2000_GlucoseInsulinFeedback_BetaCells

Publication: PMID 11035997

This a model from the article:
Modeling insulin kinetics: responses to a single oral glucose administration or ambulatory-fed conditions.
Lenbury Y, Ruktamatakul S, Amornsamarnkul S. Biosystems 2001 Jan;59(1):15-25 11226623 ,
Abstract:
This paper presents a nonlinear mathematical model of the glucose-insulin feedback system, which has been extended to incorporate the beta-cells' function on maintaining and regulating plasma insulin level in man. Initially, a gastrointestinal absorption term for glucose is utilized to effect the glucose absorption by the intestine and the subsequent release of glucose into the bloodstream, taking place at a given initial rate and falling off exponentially with time. An analysis of the model is carried out by the singular perturbation technique in order to derive boundary conditions on the system parameters which identify, in particular, the existence of limit cycles in our model system consistent with the oscillatory patterns often observed in clinical data. We then utilize a sinusoidal term to incorporate the temporal absorption of glucose in order to study the responses in the patients under ambulatory-fed conditions. A numerical investigation is carried out in this case to construct a bifurcation diagram to identify the ranges of parametric values for which chaotic behavior can be expected, leading to interesting biological interpretations.
This model was taken from the CellML repository and automatically converted to SBML.
The original model was: Lenbury Y, Ruktamatakul S, Amornsamarnkul S. (2000) - version=1.0
The original CellML model was created by:
Catherine Lloyd
The University of Auckland


Rules and equations
- d(RP_LH)/dt = syn_LH_E2_P4 - rel_LH_E2_P4_RP_LH
- d(LH)/dt = rel_LH_E2_P4_RP_LH / v_dis_LH - clear_LH
- d(RP_FSH)/dt = syn_FSH_Ih - rel_FSH_E2_P4_RP_FSH
- d(FSH)/dt = rel_FSH_E2_P4_RP_FSH / v_dis_FSH - clear_FSH
- clear_LH = kLH_cl * LH
- rel_FSH_E2_P4_RP_FSH = kFSH_rel * (1 + CFSH_P * P4) * RP_FSH / (1 + CFSH_E * E2^2)
- clear_FSH = kFSH_cl * FSH
- E2 = 300 - 240 * (time + 1)^2 / (3 + (time + 1)^2) + 90 * exp(-(time - 8)^2 / 10)
- E2_dE = 300 - 240 * (time + 1 - dE)^2 / (3 + (time + 1 - dE)^2) + 90 * exp(-(time - (dE + 8))^2 / 10)
- P4 = 52 * exp(-(time - 7)^2 / 18)
- rel_LH_E2_P4_RP_LH = kLH_rel * (1 + CLH_P * P4) * RP_LH / (1 + CLH_E * E2)
- P4_dP = 52 * exp(-(time - (dP + 7))^2 / 18)
- syn_LH_E2_P4 = (V0_LH + V1_LH * E2_dE^h / (Km_LH^h + E2_dE^h)) / (1 + P4_dP / Ki_LHP)
- Ih = 300 + 1330 * exp(-(time - 7)^2 / 19)
- Ih_dIh = 300 + 1330 * exp(-(time - (7 + dIh))^2 / 19)
- syn_FSH_Ih = V_FSH / (1 + Ih_dIh / Ki_FSH_Ih)

Parameters
RP_LH = 467 microg; V0_LH = 1400 microg day; V1_LH = 95900 microg day; h = 8; Km_LH = 360 ng L; Ki_LHP = 26 nmol L; kLH_rel = 3 first order rate constant; CLH_P = 0.024 L nmol; CLH_E = 0.008 L ng; LH = 40 microg l; v_dis_LH (v_dis) = 2.5 litre; kLH_cl = 14 first order rate constant
RP_FSH = 0 microg; V_FSH = 4400 microg day; Ki_FSH_Ih = 1176.5 U L; kFSH_rel = 45 first order rate constant; CFSH_P = 3 L nmol; CFSH_E = 0.005 L ng2; FSH = 150 microg l; v_dis_FSH (v_dis) = 2.5 litre; kFSH_cl = 8.21 first order rate constant; dE = 0.42 day; dP = 2.9 day; dIh = 2 day